Caption: Outline of the key ionic channels and receptors in the retinal Pigment Epithelium apical and basal membranes related to the electrooculogram. At the apical membrane, there is the NaK2Cl co-transporter and active NaKATPase pump, with an inward rectifying voltage gated potassium channel. The apical cystic fibrosis transmembrane conductance regulator (CFTR) is gated by ATP at two nucleotide binding domains and transports chloride and ATP to the sub-retinal space. ATP may also be transported using vesicles to the apical membrane where alpha- and beta-adrenergic receptors are located. The purinergic (P2Y2), adenosine and glutamate NMDA receptors have also been identified in the apical membrane of the RPE. Within the cytosol the endoplasmic reticulum (ER) stores of [Ca2+]in are maintained by the active endoplasmic reticulum calcium ATPase pump (ERCA) and bestrophin. Inositol triphosphate (IP3) binds to the IP3 receptor on the ER to release calcium and is formed following ligand binding with adrenergic receptors. Bestrophin is localized to the basolateral membrane and makes a link with the L-type Ca2+ channel that provides a pathway for calcium entry to the RPE. Bestrophin has a chloride conductance that acts as a counter ion for calcium uptake into the endoplasmic reticulum. Calcium when released from the ER gates opens the basolateral anoctamin channel which conducts chloride to depolarize the basolateral membrane and results in the light-rise of the EOG. CFTR is also present in the basolateral membrane of the RPE. Figure modified from Schreiber and Kunzelmann [36] and Mitchell and Reigada [71]
Paper: Review of the clinical electrooculogram - Part 1: Mechanism of the Light-Rise. Paul A. Constable, et al. Doc Ophthalmol. 2026 Apr 15;152(3). PMC13194270, F1
Pathway figure: Outline of the key ionic channels and receptors in the retinal Pigment Epithelium apical and basal membranes related to the electrooculogram
